Pathway figure: Endogenous and microbial mechanisms to downmodulate and evade DNA-driven innate immune responses
Paper: Activation and Regulation of DNA-Driven Immune Responses. Søren R. Paludan. Microbiol Mol Biol Rev. 2015 Jun;79(2):225-241. PMC4429241, F5
Possible Homo sapiens genes, matched automatically to the figure's text: NLRC3, TBK1, CGAS, ULK1, TREX1, ATG9A, DNASE2, MAVS, TRIM25, AIM2, IFI16

Caption: Endogenous and microbial mechanisms to downmodulate and evade DNA-driven innate immune responses. (A) DNA is degraded by DNase II in lysosomal compartments and by Trex1 in the cytoplasm. DNA is also targeted for degradation by an autophagy pathway stimulated upon DNA binding by cGAS, leading to the release of Rubicon from Beclin-1. In addition to DNA turnover, the pathway is also regulated at the level of STING. After activation, this protein can be degraded through either proteasomal or autophagocytic pathways. Moreover, caspases 3, 7, and 9, activated during mitochondrial apoptosis, suppress DNA-stimulated IFN production by targeting a step upstream of TBK1 phosphorylation. Finally, the ULK1 kinase is activated by DNA and cGAMP to catalyze specific serine phosphorylation of STING in the C-terminal domain, leading to the downmodulation of the IRF3 pathway. (B) The SKIV2L exosome pathway degrades RNA that stimulates the RIG-I pathway and is thus likely to also be involved in the control of the Pol III–RIG-I pathway. (C) Viruses evade and counteract DNA-driven immune responses at several levels, including prevention of the release of DNA into the cytoplasm, degradation of specific DNA sensors, and inhibition of signaling proteins via protein-protein interactions.
